Organism: Rattus norvegicus
Source: miRTarBase
Content: experimentally tested microRNA to target interactions; genes are those of the organism named

Repressed targets with strong evidence (1):
- Smad7 (SMAD family member 7): Immunohistochemistry (IHC), Luciferase reporter assay, Microarray, qRT-PCR, Western blotting (site CAUUAUUUAUGUAUUGUGCAAUG); PMID 32215042

microRNA: hsa-miR-92b-3p
